metconazole
Homo sapiens, Comparative Toxicogenomics Database, MeSH C000627121

Interactions in context:
- metconazole inhibits the reaction [[6-fluorotestosterone co-treated with Norgestrel] binds to and results in increased activity of AR protein] (PMID 33049310)
- metconazole inhibits the reaction [Dihydrotestosterone affects the localization of AR protein] (PMID 37059213)
- metconazole binds to and results in increased activity of ESR1 protein (PMID 33049310)
- metconazole binds to and results in increased activity of ESR2 protein (PMID 33049310)
- metconazole binds to and results in increased activity of NR1I2 protein (PMID 33049310)
- metconazole binds to and results in increased activity of PPARG protein (PMID 33049310)

Effects on cell and tissue processes:
- metconazole results in increased positive regulation of cell death, in Trophoblasts, Cells, Cultured (PMID 40434365)
- metconazole inhibits the reaction [[Dihydrotestosterone results in increased protein import into nucleus] which results in increased import of AR protein], in HEK293 Cells (PMID 37059213)
